MepR regulon
Staphylococcus aureus subsp. aureus N315, RegPrecise 3

Biological process: Multidrug resistance
Effector: Bis-indoles; Distamycin
Regulator family: MarR
Regulator locus tag: SA0322
Regulog: MepR - Staphylococcaceae
Regulator type: Transcription factor
Regulation mode: repressor
Size: 2 genes in 2 operons
Method: comparative genomics reconstruction; positions are relative to the first gene's start codon

Regulated operons:
Operon mepR
  Site: TAGTTAGACATCTAACGA at -34 (score 6.2)
  mepR (SA0322): multidrug binding repressor, MarR family
Operon mepA
  Sites: TAGTTAGATATCTAATTG at -59 (score 6); TTGTTAGTAAGCTAATTA at -44 (score 5.1)
  mepA (SA0323): Na+-driven multidrug efflux pump, MATE family
